L-isoleucine biosynthesis in Picrophilus torridus (strain ATCC 700027 / DSM 9790 / JCM 10055 / NBRC 100828 / KAW 2/3)

Class: Amino-acid biosynthesis

Sub-pathway: L-isoleucine from 2-oxobutanoate
Step 3 of 4: Dihydroxy-acid dehydratase, gene ilvD (PTO1437), UniProt Q6KZ30, EC 4.2.1.9
  (2R)-2,3-dihydroxy-3-methylbutanoate => 3-methyl-2-oxobutanoate + H2O [RHEA:24809]
  (2R,3R)-2,3-dihydroxy-3-methylpentanoate => (S)-3-methyl-2-oxopentanoate + H2O [RHEA:27694]
  Cofactors: [2Fe-2S] cluster, Mg(2+)
  Evidence for the pathway: by sequence model
